L-lysine biosynthesis via DAP pathway in Acidothermus cellulolyticus (strain ATCC 43068 / DSM 8971 / 11B)

Class: Amino-acid biosynthesis

Sub-pathway: (S)-tetrahydrodipicolinate from L-aspartate
Step 3 of 4: 4-hydroxy-tetrahydrodipicolinate synthase, gene dapA (Acel_1503), UniProt A0LV15, EC 4.3.3.7
  L-aspartate 4-semialdehyde + pyruvate = (2S,4S)-4-hydroxy-2,3,4,5-tetrahydrodipicolinate + H2O + H(+) [RHEA:34171]
  Location: Cytoplasm
  Evidence for the pathway: by sequence model

Sub-pathway: DL-2,6-diaminopimelate from LL-2,6-diaminopimelate
Step 1 of 1: Diaminopimelate epimerase, gene dapF (Acel_1483), UniProt A0LUZ5, EC 5.1.1.7
  (2S,6S)-2,6-diaminopimelate = meso-2,6-diaminopimelate [RHEA:15393]
  Location: Cytoplasm
  Function: Catalyzes the stereoinversion of LL-2,6-diaminopimelate (L,L-DAP) to meso-diaminopimelate (meso-DAP), a precursor of L-lysine and an essential component of the bacterial peptidoglycan.
  Evidence for the pathway: by sequence model
